UTP21 (SGD:S000004401)
Organism: Saccharomyces cerevisiae S288C
Type: Gene Ontology causal activity model

Annotated activities:
- UTP21 acts in rRNA processing [PMID 19150991]
- UTP21 has no recorded molecular function [GO_REF:0000015]
Other statements:
- UTP21 (located in nucleolus) [PMID 22842922]
- UTP21 (located in nucleus) [PMID 14562095]
- UTP21 (part of 90S preribosome) [PMID 12150911]
- UTP21 (part of Pwp2p-containing subcomplex of 90S preribosome) [PMID 17515605]
- UTP21 (part of small-subunit processome) [PMID 15590835]